MNXR206013: reaction in the MetaNetX namespace

Reaction: UDP + losartan-2-N-beta-D-glucuronide + H(+) = UDP-alpha-D-glucuronate + losartan
Mass and charge balanced.
Compounds:
- UDP (MNXM1102128; chebi:58223), C9H11N2O12P2, charge -3, SMILES O=C1C=CN([C@@H]2O[C@H](COP(=O)([O-])OP(=O)([O-])[O-])[C@@H](O)[C@H]2O)C(=O)N1
- losartan-2-N-beta-D-glucuronide (MNXM127424; chebi:149507), C28H30ClN6O7, charge -1, SMILES CCCCC1=NC(Cl)=C(CO)N1CC1=CC=C(C2=CC=CC=C2C2=NN([C@@H]3O[C@H](C(=O)[O-])[C@@H](O)[C@H](O)[C@H]3O)N=N2)C=C1
- H(+) (MNXM1; mnx:PROTON), H, charge 1, SMILES [H+]
- UDP-alpha-D-glucuronate (MNXM1104890; chebi:58052), C15H19N2O18P2, charge -3, SMILES O=C1C=CN([C@@H]2O[C@H](COP(=O)([O-])OP(=O)([O-])O[C@H]3O[C@H](C(=O)[O-])[C@@H](O)[C@H](O)[C@H]3O)[C@@H](O)[C@H]2O)C(=O)N1
- losartan (MNXM1108372; chebi:6541), C22H23ClN6O, charge 0, SMILES CCCCC1=NC(Cl)=C(CO)N1CC1=CC=C(C2=CC=CC=C2C2=NN=NN2)C=C1

The same reaction in each source database:
- VMH LSTNM7hr: UDP-D-glucuronate + Losartan => UDP + Losartan-N2-glucuronide / Losartan-M7
